Candidate Homo sapiens genes, from OCR of the figure and alias matching: DDB2, PNKP, XRCC1, APTX, LIG3, XRCC4, BRCA1, MRE11, SSB, APLF

Caption: In response to SSBs and DSBs, massive PAR is rapidly generated by PARPs and jumpstarts DNA damage response. In the NER pathway for SSB repair, PAR mediates the recruitment of DDB2 and ALC1. In the BER pathway, PAR targets PNKP, APTX, XRCC1 and APLF to DNA lesions for the subsequent repair. In NHEJ pathway for DSB repair, PAR mediates the recruitment of the Ligase IV -XRCC4 complex. In HR pathway for DSB repair, PAR is recognized by several repair machineries, such as the BRCA1-BARD1 complex, the MRN complex and the hSSB1-INTS complex.
Paper: The Role of Poly(ADP-ribosyl)ation in DNA Damage Response and Cancer Chemotherapy. Mo Li, et al. Oncogene. 2015 Jun;34(26):3349-3356. PMC4362780, F3
Pathway figure: Poly(ADP-ribosyl)ation in DNA Damage Response and Cancer Chemotherapy
